PUN1 (SGD:S000004406)
GO-CAM causal activity model. Organism: Saccharomyces cerevisiae S288C.

Annotated activities:
- PUN1 has no recorded molecular function [GO_REF:0000015]
- PUN1 acts in fungal-type cell wall organization [PMID 21223946]
Other statements:
- PUN1 (located in cell periphery) [PMID 26928762]
- PUN1 (located in cellular bud) [PMID 14562095]
- PUN1 (located in cytoplasm) [PMID 14562095]
- PUN1 (located in endoplasmic reticulum) [PMID 26928762]
- PUN1 (located in plasma membrane) [PMID 18799621]